Text mining of the figure suggests these Homo sapiens genes: CD28, CD80, CD86, CD40, CD4

Caption: Routes of presentation of viral peptides on DCs. Viruses can enter cells by two ways: some viruses can infect cells directly, leading to replication of virus inside the cells. During this process, some of the viral proteins will be degraded into peptide fragments, which will be presented on MHC class I molecules to CD8+ T cells (I). APCs, such as DCs can also take up viral particles or remnants of virally infected cells (II). During processing by professional APCs, viral peptides can be presented on MHC class I molecules via the cross-presentation pathway (III). In parallel, these extracellular-derived peptides will be presented on MHC class II molecules. The TCR of virus-specific CD4+ T can recognize MHC class II-peptide complexes on professional APCs. Next to the interaction of the MHC class II-peptide complex with the TCR, CD4+ T cells can activate DCs by interaction of CD40 with CD40 ligand on the DC (IV). This interaction activates DCs and results in upregulation of maturation markers CD80/CD86. CD80 and CD86 interact with CD28 on naïve CD8+ T cells (V). Together with the recognition of the MHC class I-peptide complex by the TCR, CD28 signaling will result in the activation of the CD8+ T cell (VI). These activated CD8+ T cells will differentiate into effector T cells that can recognize the MHC class I-peptide complex on virally infected cells. Binding of the TCR to the MHC class I-peptide complex leads to activation of the CD8+ T cell and the release of cytotoxic granules containing perforins and granzymes, and the production of cytokines such as TNF-α and IFN-γ (VII).
Paper: T Cell Responses to Viral Infections – Opportunities for Peptide Vaccination. Sietske Rosendahl Huber, et al. Front Immunol. 2014;5:171. PMC3997009, Figure 1
Pathway figure: Routes of presentation of viral peptides on DCs
